MNXR109356: isoquinoline:acceptor 1-oxidoreductase (hydroxylating)

Reaction: Reduced acceptor + isoquinolin-1(2H)-one = isoquinoline + Acceptor + H2O
Not balanced or not checked.
Compounds:
- Reduced acceptor (MNXM1102419; keggC:C00030)
- isoquinolin-1(2H)-one (MNXM3625; chebi:18350), C9H7NO, charge 0, SMILES O=C1NC=CC2=C1C=CC=C2
- isoquinoline (MNXM4625; chebi:16092), C9H7N, charge 0, SMILES C1=CC2=C(C=C1)C=NC=C2
- Acceptor (MNXM8975; keggC:C00028)
- H2O (WATER; mnx:WATER), H2O, charge 0, SMILES [H]O[H]
EC numbers: 1.3.99.16 (isoquinoline 1-oxidoreductase)

The same reaction in each source database:
- KEGG R05151 (isoquinoline:acceptor 1-oxidoreductase (hydroxylating)): Isoquinoline + Acceptor + H2O <=> Isocarbostyril + Reduced acceptor
